Notch signaling
Crosstalk between Notch, HIF-1α and GPER in Breast Cancer EMT. Ernestina M. De Francesco, et al. Int J Mol Sci. 2018 Jul;19(7):2011. PMC6073901, F1

The Notch core pathway and endocytic routes to ligand-dependent and ligand-independent activation of Notch signaling. Red arrows indicate canonical paths of Notch activation initiated by Notch/Ligand (Dl/Jag) binding and generating Notch intracellular domain (NICD) molecules upon sequential proteolytic cleavage of Notch at site 2 (S2) and 3 (S3), by Adam metalloproteases and γ-secretase, respectively. Black arrows indicate the endocytic route of unbound Notch receptor regulated by the endosomal sorting complex required for transport (ESCRT) system and culminating with Notch degradation in late endosome (LE) fused to lysosome (Lys). Green arrows indicate the alternative endocytic path of unbound Notch, allowing Notch to escape degradation and whereas generation of NICD. Both red and green paths culminate with nuclear translocation of NICD and its recruitment at CSL-bound promoters, which triggers the exchange of CSL-bound co-repressor with Maml and co-activators of transcription.
